(L-Seryl)adenylate (cpd03452) in ModelSEED biochemistry

formula C13H19N6O9P, charge 0, mass 434.0; SMILES Nc1ncnc2c1ncn2[C@@H]1O[C@H](COP(=O)([O-])OC(=O)[C@@H]([NH3+])CO)[C@@H](O)[C@H]1O; InChIKey UVSYURUCZPPUQD-MACXSXHHSA-N

Synonyms: 5'-O-({[(2S)-2-amino-3-hydroxypropanoyl]oxy}phosphinato)adenosine; 5'-O-[(L-seryloxy)phosphinato]adenosine; 5'-adenylic acid L-serine anhydride anion; 5'-adenylic acid L-serine anhydride(1-); L-Seryl-adenylate; L-seryl-5'-AMP; L-seryl-AMP; L-seryl-AMP (1-)

KEGG C05820; MetaCyc SERYL-AMP; ChEBI 61231; BiGG seramp

Formed in:
- ATP + L-Serine + H+ <=> PPi + (L-Seryl)adenylate (rxn00418, EC 2.7.7.-)
- Enterobactin => (2,3-Dihydroxybenzoyl)adenylate + (L-Seryl)adenylate (rxn03399, EC 6.-.-.-)
Consumed in:
- 3 (2,3-Dihydroxybenzoyl)adenylate + 3 (L-Seryl)adenylate => 6 AMP + 9 H+ + Enterobactin (rxn13827)
- (L-Seryl)adenylate + mycosporine glycine => AMP + 3 H+ + shinorine (rxn42078)
- (L-Seryl)adenylate + ACP <=> AMP + H+ + Seryl-Seryl-Carrier-Proteins (rxn42453)
- (L-Seryl)adenylate + ACP <=> AMP + H+ + Seryl-EntF (rxn45087)
- (L-Seryl)adenylate + holo-[peptidyl-carrier protein] <=> AMP + L-seryl-[peptidyl-carrier protein] (rxn55111)
- (L-Seryl)adenylate + a holo-[L-seryl-carrier protein ClbE] <=> AMP + H+ (rxn57677)